Category: TRAFAC class YlqF/YawG GTPase
Organism: Homo sapiens
Source: UniProt family, family

Members (7):
- GNL1, GNL2, GNL3, GNL3L, LSG1, MTG1, NOA1